Organism: Homo sapiens
Source: PhosphoSitePlus regulatory sites

Modified sites with a known effect (1):
- Y641 phosphorylation: PGDQGEKyIDLRH__ | function: molecular association, regulation; phosphorylation | process: cell growth, induced; apoptosis, inhibited; signaling pathway regulation | protein binding: RICTOR (induced) | note: complex formation inhibits ubiquitination, induces AKT phosphorylation, induces mTORC2 signaling | PMID 31665642

Protein: MCAM (melanoma cell adhesion molecule)
Protein type: Cell adhesion; Membrane protein, integral
UniProt: P43121
